Pathway figure: KIC, a Novel Ca2+ Binding Protein with One EF-Hand Motif, Interacts with a Microtubule Motor Protein and Regulates Trichome Morphogenesis
Paper: KIC, a Novel Ca2+ Binding Protein with One EF-Hand Motif, Interacts with a Microtubule Motor Protein and Regulates Trichome Morphogenesis. Vaka S. Reddy, et al. Plant Cell. 2004 Jan;16(1):185-200. PMC301404, F12

Caption: Model Illustrating How Changes in [Ca2+]cyt Levels Regulate Trichome Morphogenesis through a Ca2+ Sensor, KIC, and a Microtubule-Based Motor, KCBP, in Arabidopsis.Based on the magnitude of changes in [Ca2+]cyt levels in trichome cells in response to developmental cues, KIC can be activated, which in turn negatively regulates the microtubule-based motor, KCBP, in the trichome morphogenic complex. The positive and negative regulation of intermediate components in the pathway are shown with an arrow and a line ending with a solid bar, respectively. Some of the known positive and negative regulators of trichome morphogenesis that interact with KCBP are shown in green and red, respectively. Biochemical and/or genetic analyses show interaction between positive (KCBP and AN or FRC1) or between positive and negative (KCBP/SUZ) regulators (; ; ) or between KCBP and KIPK (). AN, ANGUSTIFOLIA; FRC1, FURCA1; KCBP, kinesin-like CaM binding protein; KIC, KCBP-interacting Ca2+ binding protein; KIPK, kinesin-interacting protein kinase; MT, microtubule; SUZ, suppressor of zwi3.
